Equation: an alpha-L-fucosyl-(1->2)-beta-D-galactosyl derivative + UDP-alpha-D-galactose = an alpha-D-galactosyl-(1->3)-[alpha-L-fucosyl-(1->2)]-beta-D-galactosyl derivative + UDP + H(+)
Participants:
- an alpha-L-fucosyl-(1->2)-beta-D-galactosyl derivative [α-L-fucosyl-(1→2)-β-D-galactoside]: CHEBI:140327; formula C12H21O10R, charge 0; SMILES *O[C@@H]1O[C@H](CO)[C@H](O)[C@H](O)[C@H]1O[C@@H]1O[C@@H](C)[C@@H](O)[C@@H](O)[C@@H]1O
- UDP-alpha-D-galactose [UDP-α-D-galactose(2−)]: CHEBI:66914; formula C15H22N2O17P2, charge -2; SMILES O=c1ccn([C@@H]2O[C@H](COP(=O)([O-])OP(=O)([O-])O[C@H]3O[C@H](CO)[C@H](O)[C@H](O)[C@H]3O)[C@@H](O)[C@H]2O)c(=O)[nH]1
- an alpha-D-galactosyl-(1->3)-[alpha-L-fucosyl-(1->2)]-beta-D-galactosyl derivative [α-D-galactosyl-(1→3)-[α-L-fucosyl-(1→2)]-β-D-galactoside]: CHEBI:140328; formula C18H31O15R, charge 0; SMILES *O[C@@H]1O[C@H](CO)[C@H](O)[C@H](O[C@H]2O[C@H](CO)[C@H](O)[C@H](O)[C@H]2O)[C@H]1O[C@@H]1O[C@@H](C)[C@@H](O)[C@@H](O)[C@@H]1O
- UDP [UDP(3−)]: CHEBI:58223; formula C9H11N2O12P2, charge -3; SMILES O=c1ccn([C@@H]2O[C@H](COP(=O)([O-])OP(=O)([O-])[O-])[C@@H](O)[C@H]2O)c(=O)[nH]1
- H(+) [hydron]: CHEBI:15378; formula H, charge 1; SMILES [H+]
Reaction SMILES (left to right): *O[C@@H]1O[C@H](CO)[C@H](O)[C@H](O)[C@H]1O[C@@H]1O[C@@H](C)[C@@H](O)[C@@H](O)[C@@H]1O.O=C1C=CN([C@@H]2O[C@H](COP(=O)([O-])OP(=O)([O-])O[C@H]3O[C@H](CO)[C@H](O)[C@H](O)[C@H]3O)[C@@H](O)[C@H]2O)C(=O)N1>>*O[C@@H]1O[C@H](CO)[C@H](O)[C@H](O[C@H]2O[C@H](CO)[C@H](O)[C@H](O)[C@H]2O)[C@H]1O[C@@H]1O[C@@H](C)[C@@H](O)[C@@H](O)[C@@H]1O.O=C1C=CN([C@@H]2O[C@H](COP(=O)([O-])OP(=O)([O-])[O-])[C@@H](O)[C@H]2O)C(=O)N1.[H+]
Status: approved, chemically balanced.
General form of 5 reaction(s):
- an alpha-L-Fuc-(1->2)-beta-D-Gal-(1->3)-beta-D-GlcNAc derivative + UDP-alpha-D-galactose = an alpha-D-Gal-(1->3)-[alpha-L-Fuc-(1->2)]-beta-D-Gal-(1->3)-beta-D-GlcNAc derivative + UDP + H(+) (RHEA:84519)
- an alpha-L-Fuc-(1->2)-beta-D-Gal-(1->4)-beta-D-GlcNAc derivative + UDP-alpha-D-galactose = an alpha-D-Gal-(1->3)-[alpha-L-Fuc-(1->2)]-beta-D-Gal-(1->4)-beta-D-GlcNAc derivative + UDP + H(+) (RHEA:84523)
- an alpha-L-Fuc-(1->2)-beta-D-Gal-(1->3)-alpha-D-GalNAc derivative + UDP-alpha-D-galactose = an alpha-D-Gal-(1->3)-[alpha-L-Fuc-(1->2)]-beta-D-Gal-(1->3)-alpha-D-GalNAc derivative + UDP + H(+) (RHEA:84527)
- an alpha-L-Fuc-(1->2)-beta-D-Gal-(1->3)-beta-D-GalNAc derivative + UDP-alpha-D-galactose = an alpha-D-Gal-(1->3)-[alpha-L-Fuc-(1->2)]-beta-D-Gal-(1->3)-beta-D-GalNAc derivative + UDP + H(+) (RHEA:84739)
- an alpha-L-Fuc-(1->2)-beta-D-Gal-(1->4)-beta-D-Glc derivative + UDP-alpha-D-galactose = an alpha-D-Gal-(1->3)-[alpha-L-Fuc-(1->2)]-beta-D-Gal-(1->4)-beta-D-Glc derivative + UDP + H(+) (RHEA:84743)

Enzymes curated in Swiss-Prot (5 proteins, 4 organisms):
- Dictyostelium discoideum (Social amoeba): agtA (Q54RP0; experimental; PMID:15123660)
- Homo sapiens (Human): ABO (P16442; physiological direction left-to-right; experimental; PMID:12198488, PMID:17259183, PMID:16326711)
- Mus musculus (Mouse): Abo (P38649; curator inference; PMID:11278752)
- Rattus norvegicus (Rat): Abo2 (Q8CFC4; by similarity); Abo (Q9ET32; by similarity)

Literature: PMID:15123660, PMID:16742598

Enzyme classification: EC 2.4.1.37, fucosylgalactoside 3-alpha-galactosyltransferase
Gene Ontology function: GO:0004381 fucosylgalactoside 3-alpha-galactosyltransferase activity
Cross-references: MetaCyc 2.4.1.37-RXN; KEGG R04548
Rhea entry RHEA:14349.
